Organism: Ralstonia nicotianae (strain ATCC BAA-1114 / GMI1000) (Ralstonia solanacearum)

Sub-pathway: lipid IV(A) from (3R)-3-hydroxytetradecanoyl-[acyl-carrier-protein] and UDP-N-acetyl-alpha-D-glucosamine
Step 1 of 6: Acyl-[acyl-carrier-protein]--UDP-N-acetylglucosamine O-acyltransferase, gene lpxA (RSc1416), UniProt Q8XZH9, EC 2.3.1.129
  a (3R)-hydroxyacyl-[ACP] + UDP-N-acetyl-alpha-D-glucosamine = a UDP-3-O-[(3R)-3-hydroxyacyl]-N-acetyl-alpha-D-glucosamine + holo-[ACP] [RHEA:67812]
  Location: Cytoplasm
  Function: Involved in the biosynthesis of lipid A, a phosphorylated glycolipid that anchors the lipopolysaccharide to the outer membrane of the cell.
  Evidence for the pathway: by sequence model
Step 2 of 6: UDP-3-O-acyl-N-acetylglucosamine deacetylase, gene lpxC (RSc2837), UniProt Q9KHL6, EC 3.5.1.108
  a UDP-3-O-[(3R)-3-hydroxyacyl]-N-acetyl-alpha-D-glucosamine + H2O = a UDP-3-O-[(3R)-3-hydroxyacyl]-alpha-D-glucosamine + acetate [RHEA:67816]
  Cofactors: Zn(2+)
  Evidence for the pathway: by sequence model
Step 4 of 6: UDP-2,3-diacylglucosamine hydrolase, gene lpxH (RSc1163), UniProt Q8Y081, EC 3.6.1.54
  UDP-2-N,3-O-bis[(3R)-3-hydroxytetradecanoyl]-alpha-D-glucosamine + H2O = 2-N,3-O-bis[(3R)-3-hydroxytetradecanoyl]-alpha-D-glucosaminyl 1-phosphate + UMP + 2 H(+) [RHEA:25213]
  Cofactors: Mn(2+)
  Location: Cell inner membrane; Peripheral membrane protein; Cytoplasmic side
  Evidence for the pathway: by sequence model
Step 6 of 6: Tetraacyldisaccharide 4'-kinase, gene lpxK (RSc2530), UniProt Q8XWE4, EC 2.7.1.130
  a lipid A disaccharide + ATP = a lipid IVA + ADP + H(+) [RHEA:67840]
  Evidence for the pathway: by sequence model

Pathway: lipid IV(A) biosynthesis (glycolipid biosynthesis) in Ralstonia nicotianae (strain ATCC BAA-1114 / GMI1000) (Ralstonia solanacearum).
